# glycosyltransferase
KEGG ortholog K28365
Symbol: agl16
EC: 2.4.1.-
